Pathway figure: Common mechanisms of melanoma progression and treatment resistance
Paper: Mechanisms of Melanoma Progression and Treatment Resistance: Role of Cancer Stem-like Cells. Youssef Al Hmada, et al. Cancers (Basel). 2024 Jan;16(2). PMC10814963, F2
Possible Homo sapiens genes, matched automatically to the figure's text: EGFR, NRAS, PSS, BRAF

Caption: The common mechanisms of melanoma progression and treatment resistance. PI3K/AKT/mTOR and RAS/RAF/MEK/ERK pathways are the most characterized tumor growth/treatment resistance-driving signals in melanoma. The activation of PI3K/AKT/mTOR is tightly controlled via a multistep process that can be initiated through tyrosine kinase receptors (RTKs) such as IGF-1R. The stimulation of IGF-1R by its ligand triggers the activation of PI3K via their catalytic (p110) and regulatory (p85) subunits leading to the conversion of phosphatidylinositol (3,4)-bisphosphate (PIP2) lipids to phosphatidylinositol (3,4,5)-trisphosphate (PIP3) allowing PDK1 to phosphorylate the tyrosine 308 (T308) residue and mTORC2 to phosphorylate tyrosine 473 (T473) in the activation loop of AKT. Activated AKT then activates mTORC1 that, in turn, enhances the activation of the eukaryotic translation initiation factor 4E binding protein 1 (4EBP1), and ribosomal protein S6 kinase (S6K). The activation of the Ras/RAF/MEK/ERK signaling pathway is mediated by the stimulation of epidermal growth factor (EGF) by its ligand for BRAF wild type or by active mutation in the cells bearing a NRAS mutation. The treatment of melanoma cells bearing BRAFV600E with specific inhibitors (e.g., dabrafenib) stimulates melanoma cells to overcome the inhibitory effect of BRAF through the generation of BRAF isoforms via alternative splicing. Treatment of patients with a NRAS mutation (NRASQ61R) with MEK inhibitors (e.g., trametinib) generates ERK negative feedback effects on RAS, which creates a bypass mechanism through activation of ARAF and/or CRAF to replace functional BRAF
